EC 2.7.1.71: shikimate kinase (BRENDA) (part 2 of 4)
Reaction: ATP + shikimate = ADP + 3-phosphoshikimate

Inhibitors (-) (continued):
- 3-[(8-methoxy-2-methyl-3-propylquinolin-4-yl)sulfanyl]propanoic acid (inhibitor identified by structure-based virtual screening, docking simulations); Mycobacterium tuberculosis [Segura-Cabrera 2008]
- 3-[[difluoro(4-methylphenyl)acetyl]amino]-N,1-dimethyl-1H-pyrazole-5-carboxamide; Mycobacterium tuberculosis [Rahul Reddy 2020]
- 3-methoxy-4-[2-[2-([2-methoxy-4-[(E)-(4-oxo-2-sulfanylidene-1,3-thiazolidin-5-ylidene)methyl]phenoxy]methyl)phenyl]ethyl]benzaldehyde; Mycobacterium tuberculosis [Gonzalez-Bello 2016]
- 3-methoxy-4-[[2-([2-methoxy-4-[(4-oxo-2-thioxo-1,3-thiazolidin-5-ylidene)methyl]phenoxy]methyl)benzyl]oxy]benzaldehyde (noncompetitive inhibitor with respect to both shikimate and MgATP); Helicobacter pylori [Han 2007]
- 3-phenyl-4-(5-sulfanyl-1H-tetrazol-1-yl)butanoic acid (inhibitor identified by structure-based virtual screening, docking simulations); Mycobacterium tuberculosis [Segura-Cabrera 2008]
- 4-(5-nitro-1,3-dioxo-1H-benzo[de]isoquinolin-2(3H)-yl)-N-[4-(trifluoromethyl)phenyl]benzene-1-sulfonamide; Shigella sonnei [Ahmad 2018]
- 4-[(Z)-[1-[2-(1,3-benzothiazol-2-yl)-3-oxo-5-(trifluoromethyl)-2,3-dihydro-1H-pyrazol-4-yl]ethylidene]amino]-N-(4-methylpyrimidin-2-yl)benzene-1-sulfonamide; Shigella sonnei [Ahmad 2018]
- 4-[(Z)-[2-(1,3-benzothiazol-2-yl)hydrazinylidene]methyl]-2-ethoxyphenyl 3-nitrobenzoate; Shigella sonnei [Ahmad 2018]
- 5-[(6S)-5-[[5-(hydroxymethyl)furan-2-yl]methyl]-4,5,6,7-tetrahydro-3H-imidazo[4,5-c]pyridin-6-yl]-3-[4-(trifluoromethoxy)phenyl]-2H-1,2,4-oxadiazol-1-ium; Mycobacterium tuberculosis [Vianna 2012]
- 5-[[(2-bromo-6-chlorophenyl)acetyl]amino]-N,3-dimethyl-1H-pyrazole-4-carboxamide; Mycobacterium tuberculosis [Rahul Reddy 2020]
- 5-[[(4-fluorobenzyl)sulfanyl]methyl]-4-methyl-4H-1,2,4-triazole-3-thiol (inhibitor identified by structure-based virtual screening, docking simulations); Mycobacterium tuberculosis [Segura-Cabrera 2008]
- 5-[[(4-fluorophenyl)acetyl]amino]-N,1-dimethyl-1H-pyrazole-3-carboxamide (IC50 of 0.025 mg/ml); Mycobacterium tuberculosis [Rahul Reddy 2020]
- 5-[[(4-fluorophenyl)acetyl]amino]-N-methyl-1-phenyl-1H-pyrazole-3-carboxamide (IC50 of 0.05 mg/ml); Mycobacterium tuberculosis [Rahul Reddy 2020]
- 5-[[(4-fluorophenyl)acetyl]amino]-N-methyl-1H-pyrazole-3-carboxamide (IC50 of 0.05 mg/ml); Mycobacterium tuberculosis [Rahul Reddy 2020]
- 5-[[(5-chloro-2-hydroxyphenyl)amino]methylidene]-2-thioxodihydropyrimidine-4,6(1H,5H)-dione; Mycobacterium tuberculosis [Rahul Reddy 2020]
- 5-[[(5-chloro-2-hydroxyphenyl)amino]methylidene]-2-thioxodihydropyrimidine-4,6(1H,5H)-dione (uncompetitive inhibition towards shikimate and competitive inhibition towards ATP); Mycobacterium tuberculosis [Rajput 2016]
- 5-bromo-2-(5-[(E)-[1-(3,4-dichlorophenyl)-3,5-dioxopyrazolidin-4-ylidene]methyl]furan-2-yl)benzoic acid; Mycobacterium tuberculosis [Gonzalez-Bello 2016]
- 5-bromo-2-(5-[[1-(3,4-dichlorophenyl)-3,5-dioxo-4-pyrazolidinylidene]methyl]-2-furyl)benzoic acid (competitive inhibitor toward shikimate and noncompetitive inhibitor with respect to MgATP); Helicobacter pylori [Han 2007]
- 5-hydroxy-N-[[(2-oxo-4-phenyl-2H-1-benzopyran-7-yl)oxy]acetyl]-L-tryptophan; Shigella sonnei [Ahmad 2018]
- 6-[3-(1,3-benzodioxol-5-yl)-1,2,4-oxadiazol-5-yl]-5-(3-phenylpropyl)-3a,4,5,6,7,7a-hexahydro-1H-imidazo[4,5-c]pyridine; Mycobacterium tuberculosis [Vianna 2012]
- 6-cyclohexamidomanzamine A; Mycobacterium tuberculosis [Rahul Reddy 2020]
- 6-cyclohexamidomanzamine A (noncompetitive inhibition); Mycobacterium tuberculosis [Simithy 2018]
- 6-deoxymanzamine X (noncompetitive inhibition); Mycobacterium tuberculosis [Simithy 2018]
- 8-hydroxymanzamine A (noncompetitive inhibition); Mycobacterium tuberculosis [Simithy 2018]
- [(4-oxo-3-phenyl-3,4-dihydroquinazolin-2-yl)sulfanyl]acetic acid (inhibitor identified by structure-based virtual screening, docking simulations); Mycobacterium tuberculosis [Segura-Cabrera 2008]
- [[1,3-dimethyl-9-(2-methylprop-2-en-1-yl)-2,6-dioxo-2,3,6,9-tetrahydro-1H-purin-8-yl]sulfanyl]acetic acid (inhibitor identified by structure-based virtual screening, docking simulations); Mycobacterium tuberculosis [Segura-Cabrera 2008]
- [[3-(2-methylprop-2-en-1-yl)-4-oxo-3,4,5,6,7,8-hexahydro[1]benzothieno[2,3-d]pyrimidin-2-yl]sulfanyl]acetic acid; Shigella sonnei [Ahmad 2018]
- ADP; Vigna mungo [Koshiba 1979]
- ADP (0.5 mM; 12% inhibition); Spinacia oleracea [Schmidt 1990]
- ADP (4 mM, 44% inhibition); Sorghum bicolor [Bowen 1979]
- alpha-linolenic acid; Mycobacterium tuberculosis [Rahul Reddy 2020]
- AMP (4 mM, 27% inhibition); Sorghum bicolor [Bowen 1979]
- asxe1; Mycobacterium tuberculosis [Kumar 2010]
- caffeic acid (1 mM, 44% inhibition); Sorghum bicolor [Bowen 1979]
- disodium 7-amino-3-[(E)-(5-hydroxy-7-sulfonatonaphthalen-2-yl)diazenyl]naphthalene-2-sulfonate; Mycobacterium tuberculosis [Gonzalez-Bello 2016]
- EDTA; Vigna mungo [Koshiba 1979]
- ethyl 4-[([(6S)-6-[4-(propan-2-yl)furan-2-yl]-3,4,6,7-tetrahydro-5H-imidazo[4,5-c]pyridin-5-yl]carbonyl)amino]benzoate; Mycobacterium tuberculosis [Vianna 2012]
- L-Tartaric acid; Mycobacterium tuberculosis [Blanco 2013]
- manzamine A; Mycobacterium tuberculosis [Rahul Reddy 2020]
- manzamine A (noncompetitive inhibition); Mycobacterium tuberculosis [Simithy 2018]
- manzamine E (noncompetitive inhibition); Mycobacterium tuberculosis [Simithy 2018]
- manzamine F (noncompetitive inhibition); Mycobacterium tuberculosis [Simithy 2018]
- methyl 4-([[4-methoxy-2-(trifluoromethyl)benzyl]carbamoyl]amino)-1-methyl-1H-pyrazole-5-carboxylate; Mycobacterium tuberculosis [Rahul Reddy 2020]
- methyl 5-([[(5-chloro-2-methoxyphenyl)amino]acetyl]amino)-4-methyl-1H-pyrazole-3-carboxylate; Mycobacterium tuberculosis [Rahul Reddy 2020]
- N,1-dimethyl-5-([[4-(trifluoromethyl)phenyl]acetyl]amino)-1H-pyrazole-3-carboxamide (IC50 of 0.05 mg/ml); Mycobacterium tuberculosis [Rahul Reddy 2020]
- N,1-dimethyl-5-[[(4-methylphenyl)acetyl]amino]-1H-pyrazole-3-carboxamide (IC50 of 0.025 mg/ml); Mycobacterium tuberculosis [Rahul Reddy 2020]
- N,1-dimethyl-5-[[(4-nitrophenyl)acetyl]amino]-1H-pyrazole-3-carboxamide (IC50 of 0.05 mg/ml); Mycobacterium tuberculosis [Rahul Reddy 2020]
- N-(1,3-benzothiazol-2-yl)-6-(methylsulfanyl)-1,3-benzothiazol-2-amine; Mycobacterium tuberculosis [Gonzalez-Bello 2016]
- N-(2-cyclopropylbenzyl)-1-(2-hydroxyethyl)-1H-pyrazole-4-carboxamide; Mycobacterium tuberculosis [Rahul Reddy 2020]
- N-(3,5-dichloro-4-[[(methylsulfonyl)methyl]amino]phenyl)-5-oxo-4,5-dihydro-1H-pyrazole-3-carboxamide (IC50 of 0.025 mg/ml); Mycobacterium tuberculosis [Rahul Reddy 2020]
- N-(3-chloro-4-methylphenyl)-2-[(1-methyl-1H-tetrazol-5-yl)sulfanyl]acetamide (inhibitor identified by structure-based virtual screening, docking simulations); Mycobacterium tuberculosis [Segura-Cabrera 2008]
- N-(4-hydroxyphenyl)-4-[4-oxo-5-[(Z)-2-phenylethenyl]-2-thioxo-1,3-thiazolidin-3-yl]butanamide; Shigella sonnei [Ahmad 2018]
- N-(5,7-dimethyl-1,3-benzothiazol-2-yl)-2-methoxybenzamide; Mycobacterium tuberculosis [Rahul Reddy 2020]
- N-[(2S)-2-[(2-oxo-4-propyl-2H-1-benzopyran-7-yl)oxy]propanoyl]-L-tryptophan; Shigella sonnei [Ahmad 2018]
- N-[(2S)-2-[(4-ethyl-2-oxo-2H-1-benzopyran-7-yl)oxy]propanoyl]-5-hydroxy-L-tryptophan; Shigella sonnei [Ahmad 2018]
- N-[3,5-dichloro-4-[(methylsulfonyl)amino]phenyl]-5-oxo-4,5-dihydro-1H-pyrazole-3-carboxamide; Mycobacterium tuberculosis [Rahul Reddy 2020]
- N-[5-(2-chlorophenyl)-1,3,4-oxadiazol-2-yl]-3-phenoxybenzamide; Mycobacterium tuberculosis [Gonzalez-Bello 2016]
- N-[[(6-chloro-2-oxo-4-propyl-2H-1-benzopyran-7-yl)oxy]acetyl]-5-hydroxy-L-tryptophan; Shigella sonnei [Ahmad 2018]
- N-methyl-1-phenyl-5-([[4-(trifluoromethyl)phenyl]acetyl]amino)-1H-pyrazole-3-carboxamide (IC50 of 0.05 mg/ml); Mycobacterium tuberculosis [Rahul Reddy 2020]
- N-methyl-5-([[4-(trifluoromethyl)phenyl]acetyl]amino)-1H-pyrazole-3-carboxamide (IC50 of 0.05 mg/ml); Mycobacterium tuberculosis [Rahul Reddy 2020]
- N-methyl-5-[[(4-methylphenyl)acetyl]amino]-1-phenyl-1H-pyrazole-3-carboxamide (IC50 of 0.025 mg/ml); Mycobacterium tuberculosis [Rahul Reddy 2020]
- N-methyl-5-[[(4-methylphenyl)acetyl]amino]-1H-pyrazole-3-carboxamide (IC50 of 0.025 mg/ml); Mycobacterium tuberculosis [Rahul Reddy 2020]
- N-methyl-5-[[(4-nitrophenyl)acetyl]amino]-1-phenyl-1H-pyrazole-3-carboxamide (IC50 of 0.05 mg/ml); Mycobacterium tuberculosis [Rahul Reddy 2020]
- N-methyl-5-[[(4-nitrophenyl)acetyl]amino]-1H-pyrazole-3-carboxamide (IC50 of 0.1 mg/ml); Mycobacterium tuberculosis [Rahul Reddy 2020]
- Na2SO4 (5 mM, 27% inhibition); Sorghum bicolor [Bowen 1979]
- NaCl (250 mM, 50% inhibition); Sorghum bicolor [Bowen 1979]
- NSC162535 (selective inhibitor, identification and binding analysis with enzyme mutant E144A by virtual docking analysis, isothermal titration calorimetry, and crystals structure analysis revealing an induced-fit mechanism, inactivation mechanism, detailed overview. Binding kinetics of wild-type and mutant enzymes); Helicobacter pylori [Cheng 2012]
- p-coumaric acid (1 mM, 14% inhibition); Sorghum bicolor [Bowen 1979]
- Rifampin; Mycobacterium tuberculosis [Simithy 2018]
- shikimate (substrate inhibition); Acinetobacter baumannii [Sutton 2015]
- shikimate 3-phosphate; Vigna mungo [Koshiba 1979]
- sodium (3R,4R,5R)-3,4-dihydroxy-5-((perfluorophenyl)methoxy)-cyclohex-1-ene-1-carboxylate; Helicobacter pylori, Mycobacterium tuberculosis [Prado 2016b]
- sodium (3R,4R,5R)-3,4-dihydroxy-5-(3-nitrobenzyloxy)cyclohex-1-ene-1-carboxylate; Helicobacter pylori, Mycobacterium tuberculosis [Prado 2016b]
- sodium (3R,4S,5R)-3,4-dihydroxy-5-[[(1H-indol-5-yl)methyl]amino]cyclohex-1-ene-1-carboxylate; Helicobacter pylori, Mycobacterium tuberculosis [Prado 2016c]
- sodium (3R,4S,5R)-3,4-dihydroxy-5-[[(naphthalen-2-yl)methyl]amino]cyclohex-1-ene-1-carboxylate; Helicobacter pylori, Mycobacterium tuberculosis [Prado 2016c]
- sodium (3R,4S,5R)-5-[bis[(1-benzothiophen-5-yl)methyl]amino]-3,4-dihydroxycyclohex-1-ene-1-carboxylate; Helicobacter pylori, Mycobacterium tuberculosis [Prado 2016c]
- sodium (3R,4S,5R)-5-di(naphth-2-yl)methylamino-3,4-dihydroxycyclohex-1-eno-1-carboxylate; Helicobacter pylori, Mycobacterium tuberculosis [Prado 2016c]
- sodium (3S,4R,5R)-3-amino-5-(benzo[b]thiophen-5-yl)-methoxy-4-hydroxycyclohex-1-ene-carboxylate; Helicobacter pylori, Mycobacterium tuberculosis [Prado 2016b]
- sodium (3S,4S,5R)-3-amino-4-hydroxy-5-(naphth-2-yl)-metoxycyclohex-1-ene-carboxylate; Helicobacter pylori, Mycobacterium tuberculosis [Prado 2016b]
- staurosporine; Mycobacterium tuberculosis [Vianna 2012]
- ZINC15707188; Mycobacterium tuberculosis [Vianna 2012]

Ki:
- 0.000005 mM for asxe1 (pH and temperature not specified in the publication); Mycobacterium tuberculosis [Kumar 2010]
- 0.0003 mM for sodium (3R,4S,5R)-5-di(naphth-2-yl)methylamino-3,4-dihydroxycyclohex-1-eno-1-carboxylate (at pH 7.7 and 25°C); Helicobacter pylori [Prado 2016c]
- 0.00046 mM for sodium (3R,4R,5R)-3,4-dihydroxy-5-(3-nitrobenzyloxy)cyclohex-1-ene-1-carboxylate (at pH 7.7 and 25°C); Helicobacter pylori [Prado 2016b]
- 0.00056 mM for (3R,4R,5R)-5-(1-benzothiophen-5-ylmethoxy)-3,4-dihydroxycyclohex-1-ene-1-carboxylic acid (at pH 7.7 and 25°C); Helicobacter pylori [Prado 2016c]
- 0.00056 mM for (3R,4R,5R)-5-(benzo[b]thiophen-5-yl)methoxy-3,4-dihydroxycyclohex-1-ene-1-carboxylic acid (at pH 7.7 and 25°C); Helicobacter pylori [Prado 2016b]
- 0.001 mM for (3R,4R,5R)-3,4-dihydroxy-5-(3-methoxybenzyloxy)cyclohex-1-ene-1-carboxylic acid (at pH 7.7 and 25°C); Helicobacter pylori [Prado 2016b]
- 0.00128 mM for (3R,4R,5R)-5-(3-fluorobenzyloxy)-3,4-dihydroxycyclohex-1-ene-1-carboxylic acid (at pH 7.7 and 25°C); Helicobacter pylori [Prado 2016b]
- 0.0018 mM for (3R,4R,5R)-3,4-dihydroxy-5-(naphthalen-2-ylmethoxy)cyclohex-1-ene-1-carboxylic acid (at pH 7.7 and 25°C); Helicobacter pylori [Prado 2016c]
- 0.0018 mM for (3R,4R,5R)-3,4-dihydroxy-5-(naphthyl-2-yl)methoxycyclohex-1-ene-1-carboxylic acid (at pH 7.7 and 25°C); Helicobacter pylori [Prado 2016b]
- 0.0021 mM for (3R,4R,5R)-3,4-dihydroxy-5-(3-methylbenzyloxy)cyclohex-1-ene-1-carboxylic acid (at pH 7.7 and 25°C); Helicobacter pylori [Prado 2016b]
- 0.00219 mM for 5-bromo-2-(5-[[1-(3,4-dichlorophenyl)-3,5-dioxo-4-pyrazolidinylidene]methyl]-2-furyl)benzoic acid (in 100 mM TrisHCl (pH 8.0), 50 mM KCl, 5 mM MgCl2, 2 mM ATP, 2 mM phosphoenolpyruvate, 0.7 mM NADH, 3 U/ml proteinase K, 2.5 U/ml lactate dehydrogenase, and 2 mM shikimate, at 25°C); Helicobacter pylori [Han 2007]
- 0.00219 mM for 5-bromo-2-(5-[[1-(3,4-dichlorophenyl)-3,5-dioxo-4-pyrazolidinylidene]methyl]-2-furyl)benzoic acid (pH 8.0, 25°C); Helicobacter pylori [Han 2007]
- 0.0024 mM for 6-cyclohexamidomanzamine A (estimated Ki-value determined with varied shikimate concentrations and a fixed ATP concentration, at pH 7.6 and 25°C); Mycobacterium tuberculosis [Simithy 2018]
- 0.003 mM for (3R,4R,5R)-5-benzyloxy-3,4-dihydroxycyclohex-1-ene-1-carboxylic acid (at pH 7.7 and 25°C); Helicobacter pylori [Prado 2016b]
- 0.0032 mM for 6-cyclohexamidomanzamine A (estimated Ki-value determined with varied ATP concentrations and a fixed shikimate concentration, at pH 7.6 and 25°C); Mycobacterium tuberculosis [Simithy 2018]
- 0.0049 mM for disodium 7-amino-3-[(E)-(5-hydroxy-7-sulfonatonaphthalen-2-yl)diazenyl]naphthalene-2-sulfonate (pH and temperature not specified in the publication); Mycobacterium tuberculosis [Gonzalez-Bello 2016]
- 0.005 mM for (1R,6S,10S)-4-ethoxymethyl-6,10-dihydroxy-2-oxabicyclo[4.3.1]deca-4(Z),7-diene-8-carboxylic acid (at pH 7.7 and 25°C); Helicobacter pylori [Pernas 2019]
- 0.0052 mM for sodium (3R,4S,5R)-5-[bis[(1-benzothiophen-5-yl)methyl]amino]-3,4-dihydroxycyclohex-1-ene-1-carboxylate (at pH 7.7 and 25°C); Helicobacter pylori [Prado 2016c]
- 0.0055 mM for 3-methoxy-4-[2-[2-([2-methoxy-4-[(E)-(4-oxo-2-sulfanylidene-1,3-thiazolidin-5-ylidene)methyl]phenoxy]methyl)phenyl]ethyl]benzaldehyde (pH and temperature not specified in the publication); Mycobacterium tuberculosis [Gonzalez-Bello 2016]
- 0.0064 mM for 5-bromo-2-(5-[(E)-[1-(3,4-dichlorophenyl)-3,5-dioxopyrazolidin-4-ylidene]methyl]furan-2-yl)benzoic acid (pH and temperature not specified in the publication); Mycobacterium tuberculosis [Gonzalez-Bello 2016]
- 0.0082 mM for (3R,4S,5R)-5-bis(3-bromo-1H-indol-5-yl)methylamino-3,4-dihydroxycyclohex-1-eno-1-carboxylic acid (at pH 7.7 and 25°C); Mycobacterium tuberculosis [Prado 2016c]
- 0.0087 mM for (3R,4S,5R)-5-bis(3-bromo-1H-indol-5-yl)methylamino-3,4-dihydroxycyclohex-1-eno-1-carboxylic acid (at pH 7.7 and 25°C); Helicobacter pylori [Prado 2016c]
- 0.0092 mM for (1R,6S,10S)-6,10-dihydroxy-4-propyl-2-oxabicyclo[4.3.1]deca-4(Z),7-diene-8-carboxylic acid (at pH 7.7 and 25°C); Helicobacter pylori [Pernas 2019]
- 0.00948 mM for 3-methoxy-4-[[2-([2-methoxy-4-[(4-oxo-2-thioxo-1,3-thiazolidin-5-ylidene)methyl]phenoxy]methyl)benzyl]oxy]benzaldehyde (in 100 mM TrisHCl (pH 8.0), 50 mM KCl, 5 mM MgCl2, 2 mM ATP, 2 mM phosphoenolpyruvate, 0.7 mM NADH, 3 U/ml proteinase K, 2.5 U/ml lactate dehydrogenase, and 2 mM shikimate, at 25°C); Helicobacter pylori [Han 2007]
- 0.00948 mM for 3-methoxy-4-[[2-([2-methoxy-4-[(4-oxo-2-thioxo-1,3-thiazolidin-5-ylidene)methyl]phenoxy]methyl)benzyl]oxy]benzaldehyde (pH 8.0, 25°C); Helicobacter pylori [Han 2007]
- 0.01 mM for (1R,6S,10S)-4-cyclopropylmethyl-6,10-dihydroxy-2-oxabicyclo[4.3.1]deca-4(Z),7-diene-8-carboxylic acid (at pH 7.7 and 25°C); Helicobacter pylori [Pernas 2019]
- 0.01 mM for sodium (3R,4R,5R)-3,4-dihydroxy-5-(3-nitrobenzyloxy)cyclohex-1-ene-1-carboxylate (at pH 7.7 and 25°C); Mycobacterium tuberculosis [Prado 2016b]
- 0.0109 mM for (3R,4R,5R)-3,4-dihydroxy-5-(4-methylbenzyloxy)cyclohex-1-ene-1-carboxylic acid (at pH 7.7 and 25°C); Helicobacter pylori [Prado 2016b]
- 0.011 mM for 8-hydroxymanzamine A (estimated Ki-value determined with varied ATP concentrations and a fixed shikimate concentration, at pH 7.6 and 25°C); Mycobacterium tuberculosis [Simithy 2018]
- 0.012 mM for (1R,6S,10S)-4-butyl-6,10-dihydroxy-2-oxabicyclo[4.3.1]deca-4(Z),7-diene-8-carboxylic acid (at pH 7.7 and 25°C); Helicobacter pylori [Pernas 2019]
- 0.012 mM for 6-deoxymanzamine X (estimated Ki-value determined with varied shikimate concentrations and a fixed ATP concentration, at pH 7.6 and 25°C); Mycobacterium tuberculosis [Simithy 2018]
- 0.015 mM for 8-hydroxymanzamine A (estimated Ki-value determined with varied shikimate concentrations and a fixed ATP concentration, at pH 7.6 and 25°C); Mycobacterium tuberculosis [Simithy 2018]
- 0.0155 mM for (1R,6S,10S)-4-ethyl-6,10-dihydroxy-2-oxabicyclo[4.3.1]deca-4(Z),7-diene-8-carboxylic acid (at pH 7.7 and 25°C); Helicobacter pylori [Pernas 2019]
- 0.021 mM for 6-deoxymanzamine X (estimated Ki-value determined with varied ATP concentrations and a fixed shikimate concentration, at pH 7.6 and 25°C); Mycobacterium tuberculosis [Simithy 2018]
- 0.022 mM for (3R,4R,5R)-3,4-dihydroxy-5-(naphthalen-2-ylmethoxy)cyclohex-1-ene-1-carboxylic acid (at pH 7.7 and 25°C); Mycobacterium tuberculosis [Prado 2016c]
- 0.022 mM for (3R,4R,5R)-3,4-dihydroxy-5-(naphthyl-2-yl)methoxycyclohex-1-ene-1-carboxylic acid (at pH 7.7 and 25°C); Mycobacterium tuberculosis [Prado 2016b]
- 0.022 mM for manzamine F (estimated Ki-value determined with varied shikimate concentrations and a fixed ATP concentration, at pH 7.6 and 25°C); Mycobacterium tuberculosis [Simithy 2018]
- 0.024 mM for sodium (3R,4S,5R)-5-[bis[(1-benzothiophen-5-yl)methyl]amino]-3,4-dihydroxycyclohex-1-ene-1-carboxylate (at pH 7.7 and 25°C); Mycobacterium tuberculosis [Prado 2016c]
- 0.028 mM for (1R,6S,10S)-6,10-dihydroxy-4-methyl-2-oxabicyclo[4.3.1]deca-4(Z),7-diene-8-carboxylic acid (at pH 7.7 and 25°C); Mycobacterium tuberculosis [Pernas 2019]
- 0.036 mM for (3R,4R,5R)-5-benzyloxy-3,4-dihydroxycyclohex-1-ene-1-carboxylic acid (at pH 7.7 and 25°C); Mycobacterium tuberculosis [Prado 2016b]
- 0.038 mM for (1R,6S,10S)-4-hydroxylmethyl-6,10-dihydroxy-2-oxabicyclo[4.3.1]deca-4(Z),7-diene-8-carboxylic acid (at pH 7.7 and 25°C); Helicobacter pylori [Pernas 2019]
- 0.04 mM for manzamine F (estimated Ki-value determined with varied ATP concentrations and a fixed shikimate concentration, at pH 7.6 and 25°C); Mycobacterium tuberculosis [Simithy 2018]
- 0.041 mM for (1R,6S,10S)-4-ethyl-6,10-dihydroxy-2-oxabicyclo[4.3.1]deca-4(Z),7-diene-8-carboxylic acid (at pH 7.7 and 25°C); Mycobacterium tuberculosis [Pernas 2019]
- 0.041 mM for sodium (3R,4R,5R)-3,4-dihydroxy-5-((perfluorophenyl)methoxy)-cyclohex-1-ene-1-carboxylate (at pH 7.7 and 25°C); Helicobacter pylori [Prado 2016b]
- 0.043 mM for (3R,4R,5R)-5-(1-benzothiophen-5-ylmethoxy)-3,4-dihydroxycyclohex-1-ene-1-carboxylic acid (at pH 7.7 and 25°C); Mycobacterium tuberculosis [Prado 2016c]
- 0.043 mM for (3R,4R,5R)-5-(benzo[b]thiophen-5-yl)methoxy-3,4-dihydroxycyclohex-1-ene-1-carboxylic acid (at pH 7.7 and 25°C); Mycobacterium tuberculosis [Prado 2016b]
- 0.046 mM for (1R,6S,10S)-6,10-dihydroxy-2-oxabicyclo[4.3.1]dec-7-ene-8-carboxylic acid (at pH 7.7 and 25°C); Mycobacterium tuberculosis [Pernas 2019]
- 0.047 mM for (1R,6S,10S)-6,10-dihydroxy-2-oxabicyclo[4.3.1]dec-7-ene-8-carboxylic acid (at pH 7.7 and 25°C); Helicobacter pylori [Pernas 2019]
- 0.048 mM for sodium (3R,4S,5R)-5-di(naphth-2-yl)methylamino-3,4-dihydroxycyclohex-1-eno-1-carboxylate (at pH 7.7 and 25°C); Mycobacterium tuberculosis [Prado 2016c]
- 0.0545 mM for (1R,6S,10S)-6,10-dihydroxy-4-methyl-2-oxabicyclo[4.3.1]deca-4(Z),7-diene-8-carboxylic acid (at pH 7.7 and 25°C); Helicobacter pylori [Pernas 2019]
- 0.058 mM for manzamine E (estimated Ki-value determined with varied shikimate concentrations and a fixed ATP concentration, at pH 7.6 and 25°C); Mycobacterium tuberculosis [Simithy 2018]
- 0.062 mM for (1R,6S,10S)-6,10-dihydroxy-2-oxabicyclo[4.3.1]deca-4,7-diene-8-carboxylic acid (at pH 7.7 and 25°C); Mycobacterium tuberculosis [Pernas 2019]
- 0.062 mM for (3R,4R,5R)-3-amino-4,5-dihydroxycyclohex-1-ene-1-carboxylic acid (pH and temperature not specified in the publication); Mycobacterium tuberculosis [Gonzalez-Bello 2016]
- 0.063 mM for manzamine E (estimated Ki-value determined with varied ATP concentrations and a fixed shikimate concentration, at pH 7.6 and 25°C); Mycobacterium tuberculosis [Simithy 2018]
- 0.065 mM for (3S,4R,5R)-3-amino-4,5-dihydroxycyclohex-1-ene-1-carboxylic acid (pH and temperature not specified in the publication); Mycobacterium tuberculosis [Gonzalez-Bello 2016]
- 0.067 mM for (3R,4S,5R)-5-(4-phenoxymethyl-1H-1,2,3-triazol-1-yl)-3,4-dihydroxycyclohex-1-ene-1-carboxylic acid (at pH 7.7 and 25°C); Helicobacter pylori [Prado 2016b]
- 0.068 mM for (1R,6S,10S)-4-benzyloxymethyl-6,10-dihydroxy-2-oxabicyclo[4.3.1]deca-4(Z),7-diene-8-carboxylic acid (at pH 7.7 and 25°C); Helicobacter pylori [Pernas 2019]
- 0.072 mM for (1R,6S,10S)-6,10-dihydroxy-4-propyl-2-oxabicyclo[4.3.1]deca-4(Z),7-diene-8-carboxylic acid (at pH 7.7 and 25°C); Mycobacterium tuberculosis [Pernas 2019]
- 0.095 mM for (3R,4S,5R)-5-(4-benzyl-1H-1,2,3-triazol-1-yl)-3,4-dihydroxycyclohex-1-ene-1-carboxylic acid (at pH 7.7 and 25°C); Helicobacter pylori [Prado 2016b]
- 0.101 mM for (1R,6S,10S)-4-cyclopropylmethyl-6,10-dihydroxy-2-oxabicyclo[4.3.1]deca-4(Z),7-diene-8-carboxylic acid (at pH 7.7 and 25°C); Mycobacterium tuberculosis [Pernas 2019]
- 0.104 mM for (1R,6S,10S)-6,10-dihydroxy-2-oxabicyclo[4.3.1]deca-4,7-diene-8-carboxylic acid (at pH 7.7 and 25°C); Helicobacter pylori [Pernas 2019]
- 0.109 mM for (3R,4R,5R)-3,4-dihydroxy-5-(3-methylbenzyloxy)cyclohex-1-ene-1-carboxylic acid (at pH 7.7 and 25°C); Mycobacterium tuberculosis [Prado 2016b]
- 0.12 mM for manzamine A (estimated Ki-value determined with varied ATP concentrations and a fixed shikimate concentration, at pH 7.6 and 25°C); Mycobacterium tuberculosis [Simithy 2018]
- 0.121 mM for (1R,6S,10S)-4-benzyloxymethyl-6,10-dihydroxy-2-oxabicyclo[4.3.1]deca-4(Z),7-diene-8-carboxylic acid (at pH 7.7 and 25°C); Mycobacterium tuberculosis [Pernas 2019]
- 0.135 mM for (3R,4R,5R)-3,4-dihydroxy-5-(3-methoxybenzyloxy)cyclohex-1-ene-1-carboxylic acid (at pH 7.7 and 25°C); Mycobacterium tuberculosis [Prado 2016b]
- 0.151 mM for manzamine A (estimated Ki-value determined with varied shikimate concentrations and a fixed ATP concentration, at pH 7.6 and 25°C); Mycobacterium tuberculosis [Simithy 2018]
- 0.166 mM for (3R,4R,5R)-3,4-dihydroxy-5-(4-methylbenzyloxy)cyclohex-1-ene-1-carboxylic acid (at pH 7.7 and 25°C); Mycobacterium tuberculosis [Prado 2016b]
- 0.17 mM for (1R,6S,10S)-4-ethoxymethyl-6,10-dihydroxy-2-oxabicyclo[4.3.1]deca-4(Z),7-diene-8-carboxylic acid (at pH 7.7 and 25°C); Mycobacterium tuberculosis [Pernas 2019]
- 0.177 mM for (1R,6S,10S)-4-butyl-6,10-dihydroxy-2-oxabicyclo[4.3.1]deca-4(Z),7-diene-8-carboxylic acid (at pH 7.7 and 25°C); Mycobacterium tuberculosis [Pernas 2019]
- 0.18 mM for (3R,4R,5R)-5-(3-fluorobenzyloxy)-3,4-dihydroxycyclohex-1-ene-1-carboxylic acid (at pH 7.7 and 25°C); Mycobacterium tuberculosis [Prado 2016b]
- 0.181 mM for sodium (3R,4S,5R)-3,4-dihydroxy-5-[[(naphthalen-2-yl)methyl]amino]cyclohex-1-ene-1-carboxylate (at pH 7.7 and 25°C); Helicobacter pylori [Prado 2016c]
- 0.333 mM for (1R,6S,10S)-4-hydroxylmethyl-6,10-dihydroxy-2-oxabicyclo[4.3.1]deca-4(Z),7-diene-8-carboxylic acid (at pH 7.7 and 25°C); Mycobacterium tuberculosis [Pernas 2019]
- 0.36 mM for (1R,4S,6S,10S)-6,10-dihydroxy-4-methyl-2-oxabicyclo[4.3.1]dec-7-ene-8-carboxylic acid (at pH 7.7 and 25°C); Mycobacterium tuberculosis [Pernas 2019]
- 0.415 mM for sodium (3S,4R,5R)-3-amino-5-(benzo[b]thiophen-5-yl)-methoxy-4-hydroxycyclohex-1-ene-carboxylate (at pH 7.7 and 25°C); Mycobacterium tuberculosis [Prado 2016b]
- 0.455 mM for sodium (3R,4S,5R)-3,4-dihydroxy-5-[[(1H-indol-5-yl)methyl]amino]cyclohex-1-ene-1-carboxylate (at pH 7.7 and 25°C); Helicobacter pylori [Prado 2016c]
- 0.465 mM for (1R,4S,6S,10S)-6,10-dihydroxy-4-methyl-2-oxabicyclo[4.3.1]dec-7-ene-8-carboxylic acid (at pH 7.7 and 25°C); Helicobacter pylori [Pernas 2019]
- 0.535 mM for sodium (3S,4R,5R)-3-amino-5-(benzo[b]thiophen-5-yl)-methoxy-4-hydroxycyclohex-1-ene-carboxylate (at pH 7.7 and 25°C); Helicobacter pylori [Prado 2016b]
- 0.645 mM for (1R,4R,6S,10S)-6,10-dihydroxy-4-methyl-2-oxabicyclo[4.3.1]dec-7-ene-8-carboxylic acid (at pH 7.7 and 25°C); Mycobacterium tuberculosis [Pernas 2019]
- 0.71 mM for sodium (3R,4R,5R)-3,4-dihydroxy-5-((perfluorophenyl)methoxy)-cyclohex-1-ene-1-carboxylate (at pH 7.7 and 25°C); Mycobacterium tuberculosis [Prado 2016b]
- 0.792 mM for (3R,4R,5R,6R)-3,4,5,6-tetrahydroxycyclohex-1-ene-1-carboxylic acid (pH and temperature not specified in the publication); Mycobacterium tuberculosis [Gonzalez-Bello 2016]
- 0.8 mM for sodium (3S,4S,5R)-3-amino-4-hydroxy-5-(naphth-2-yl)-metoxycyclohex-1-ene-carboxylate (Ki above 0.8 mM, at pH 7.7 and 25°C); Helicobacter pylori [Prado 2016b]
- 1.05 mM for (3aR,6R,7R,7aS)-6,7-dihydroxy-2,2-dimethyl-3a,6,7,7a-tetrahydro-1,3-benzodioxole-4-carboxylic acid (pH and temperature not specified in the publication); Mycobacterium tuberculosis [Gonzalez-Bello 2016]
- 2 mM for (3R,4S,5R)-5-(4-benzyl-1H-1,2,3-triazol-1-yl)-3,4-dihydroxycyclohex-1-ene-1-carboxylic acid (Ki above 2.0 mM, at pH 7.7 and 25°C); Mycobacterium tuberculosis [Prado 2016b]
- 2 mM for (3R,4S,5R)-5-(4-phenoxymethyl-1H-1,2,3-triazol-1-yl)-3,4-dihydroxycyclohex-1-ene-1-carboxylic acid (Ki above 2.0 mM, at pH 7.7 and 25°C); Mycobacterium tuberculosis [Prado 2016b]
- 2 mM for sodium (3R,4S,5R)-3,4-dihydroxy-5-[[(1H-indol-5-yl)methyl]amino]cyclohex-1-ene-1-carboxylate (IC50 above 2.0 mM, at pH 7.7 and 25°C); Mycobacterium tuberculosis [Prado 2016c]
- 2 mM for sodium (3R,4S,5R)-3,4-dihydroxy-5-[[(naphthalen-2-yl)methyl]amino]cyclohex-1-ene-1-carboxylate (IC50 above 2.0 mM, at pH 7.7 and 25°C); Mycobacterium tuberculosis [Prado 2016c]
- 2 mM for sodium (3S,4S,5R)-3-amino-4-hydroxy-5-(naphth-2-yl)-metoxycyclohex-1-ene-carboxylate (Ki above 2.0 mM, at pH 7.7 and 25°C); Mycobacterium tuberculosis [Prado 2016b]
- 4.95 mM for shikimate (at pH 7.5 and 25°C); Acinetobacter baumannii [Sutton 2015]

IC50:
- 0.00006 mM for 6-cyclohexamidomanzamine A (at pH 7.5 and 25°C); Mycobacterium tuberculosis [Rahul Reddy 2020]
- 0.0049 mM for NSC162535 (pH 7.5, 25°C); Helicobacter pylori [Cheng 2012]
- 0.0051 mM for 5-[[(5-chloro-2-hydroxyphenyl)amino]methylidene]-2-thioxodihydropyrimidine-4,6(1H,5H)-dione (at pH 7.5 and 25°C); Mycobacterium tuberculosis [Rahul Reddy 2020]
- 0.0051 mM for 5-[[(5-chloro-2-hydroxyphenyl)amino]methylidene]-2-thioxodihydropyrimidine-4,6(1H,5H)-dione (at pH 7.6 and 25°C); Mycobacterium tuberculosis [Rajput 2016]
- 0.0055 mM for 3-methoxy-4-[[2-([2-methoxy-4-[(4-oxo-2-thioxo-1,3-thiazolidin-5-ylidene)methyl]phenoxy]methyl)benzyl]oxy]benzaldehyde (in 100 mM TrisHCl (pH 8.0), 50 mM KCl, 5 mM MgCl2, 2 mM ATP, 2 mM phosphoenolpyruvate, 0.7 mM NADH, 3 U/ml proteinase K, 2.5 U/ml lactate dehydrogenase, and 2 mM shikimate, at 25°C); Helicobacter pylori [Han 2007]
- 0.00584 mM for 2-[(4-chlorophenyl)amino]-N-(5-oxo-4,5-dihydro-1H-pyrazol-3-yl)acetamide (at pH 7.5 and 25°C); Mycobacterium tuberculosis [Rahul Reddy 2020]
- 0.0064 mM for 5-bromo-2-(5-[[1-(3,4-dichlorophenyl)-3,5-dioxo-4-pyrazolidinylidene]methyl]-2-furyl)benzoic acid (in 100 mM TrisHCl (pH 8.0), 50 mM KCl, 5 mM MgCl2, 2 mM ATP, 2 mM phosphoenolpyruvate, 0.7 mM NADH, 3 U/ml proteinase K, 2.5 U/ml lactate dehydrogenase, and 2 mM shikimate, at 25°C); Helicobacter pylori [Han 2007]
- 0.00675 mM for 2-[(4-aminophenyl)amino]-3-(piperidin-1-yl)naphthalene-1,4-dione (at pH 7.6 and 25°C); Mycobacterium tuberculosis [Rajput 2016]
- 0.00858 mM for (2E)-3-(4-hydroxy-3-methoxyphenyl)-2-[4-(4-methoxyphenyl)-1,3-thiazol-2-yl]prop-2-enenitrile (at pH 7.6 and 25°C); Mycobacterium tuberculosis [Rajput 2016]
- 0.00875 mM for (2E)-N-(3-acetylphenyl)-3-(4-nitrophenyl)prop-2-enamide (at pH 7.6 and 25°C); Mycobacterium tuberculosis [Rajput 2016]
- 0.00968 mM for (2E,5Z)-5-[4-(dimethylamino)benzylidene]-2-(2-oxo-2-phenylethylidene)-1,3-thiazolidin-4-one (at pH 7.6 and 25°C); Mycobacterium tuberculosis [Rajput 2016]
- 0.01 mM for manzamine A (at pH 7.5 and 25°C); Mycobacterium tuberculosis [Rahul Reddy 2020]
- 0.01069 mM for 2-[(2Z)-2-(4-nitrobenzylidene)hydrazinyl]-1,3-benzothiazole (at pH 7.5 and 25°C); Mycobacterium tuberculosis [Rahul Reddy 2020]
- 0.04622 mM for N-(5,7-dimethyl-1,3-benzothiazol-2-yl)-2-methoxybenzamide (at pH 7.5 and 25°C); Mycobacterium tuberculosis [Rahul Reddy 2020]

References:
[Koshiba 1979] Koshiba, T. Alicyclic acid metabolism in plants. 12. Partial purification and some properties of shikimate kinase from Phaseolus mungo seedlings (1979), Plant Cell Physiol., 20, 803-809.
[Bowen 1979] Bowen, J.R.; Kosuge, T. In vivo activity, purification, and characterization of shikimate kinase from Sorghum (1979), Plant Physiol., 64, 382-386.
[Schmidt 1990] Schmidt, C.L.; Daneel, H.J.; Schultz, G.; Buchanan, B.B. Shikimate kinase from spinach chloroplasts. Purification, characterization and regulatory function in aromatic amino acid biosynthesis (1990), Plant Physiol., 93, 758-766.
[Han 2007] Han, C.; Zhang, J.; Chen, L.; Chen, K.; Shen, X.; Jiang, H. Discovery of Helicobacter pylori shikimate kinase inhibitors: bioassay and molecular modeling (2007), Bioorg. Med. Chem., 15, 656-662.
[Segura-Cabrera 2008] Segura-Cabrera, A.; Rodriguez-Perez, M.A. Structure-based prediction of Mycobacterium tuberculosis shikimate kinase inhibitors by high-throughput virtual screening (2008), Bioorg. Med. Chem. Lett., 18, 3152-3157.
[Kumar 2010] Kumar, M.; Verma, S.; Sharma, S.; Srinivasan, A.; Singh, T.P.; Kaur, P. Structure-based in silico design of a high-affinity dipeptide inhibitor for novel protein drug target shikimate kinase of Mycobacterium tuberculosis (2010), Chem. Biol. Drug Des., 76, 277-284.
[Vianna 2012] Vianna, C.P.; de Azevedo, W.F. Identification of new potential Mycobacterium tuberculosis shikimate kinase inhibitors through molecular docking simulations (2012), J. Mol. Model., 18, 755-764.
[Cheng 2012] Cheng, W.C.; Chen, Y.F.; Wang, H.J.; Hsu, K.C.; Lin, S.C.; Chen, T.J.; Yang, J.M.; Wang, W.C. Structures of Helicobacter pylori shikimate kinase reveal a selective inhibitor-induced-fit mechanism (2012), PLoS ONE, 7, e33481.
[Sutton 2015] Sutton, K.A.; Breen, J.; MacDonald, U.; Beanan, J.M.; Olson, R.; Russo, T.A.; Schultz, L.W.; Umland, T.C. Structure of shikimate kinase, an in vivo essential metabolic enzyme in the nosocomial pathogen Acinetobacter baumannii, in complex with shikimate (2015), Acta Crystallogr. Sect. D, 71, 1736-1744.
[Rajput 2016] Rajput, V.S.; Mehra, R.; Kumar, S.; Nargotra, A.; Singh, P.P.; Khan, I.A. Screening of antitubercular compound library identifies novel shikimate kinase inhibitors of Mycobacterium tuberculosis (2016), Appl. Microbiol. Biotechnol., 100, 5415-5426.
[Blanco 2013] Blanco, B.; Prado, V.; Lence, E.; Otero, J.M.; Garcia-Doval, C.; van Raaij, M.J.; Llamas-Saiz, A.L.; Lamb, H.; Hawkins, A.R.; Gonzalez-Bello, C. Mycobacterium tuberculosis shikimate kinase inhibitors: design and simulation studies of the catalytic turnover (2013), J. Am. Chem. Soc., 135, 12366-12376.
[Prado 2016b] Prado, V.; Lence, E.; Maneiro, M.; Vazquez-Ucha, J.C.; Beceiro, A.; Thompson, P.; Hawkins, A.R.; Gonzalez-Bello, C. Targeting the motion of shikimate kinase: development of competitive inhibitors that stabilize an inactive open conformation of the enzyme (2016), J. Med. Chem., 59, 5471-5487.
[Simithy 2018] Simithy, J.; Fuanta, N.R.; Alturki, M.; Hobrath, J.V.; Wahba, A.E.; Pina, I.; Rath, J.; Hamann, M.T.; DeRuiter, J.; Goodwin, D.C.; Calderon, A.I. Slow-binding inhibition of Mycobacterium tuberculosis shikimate kinase by manzamine alkaloids (2018), Biochemistry, 57, 4923-4933 .
[Rahul Reddy 2020] Rahul Reddy, M.B.; Krishnasamy, S.K.; Kathiravan, M.K. Identification of novel scaffold using ligand and structure based approach targeting shikimate kinase (2020), Bioorg. Chem., 102, 104083 .
[Prado 2016c] Prado, V.; Lence, E.; Thompson, P.; Hawkins, A.R.; Gonzalez-Bello, C. Freezing the dynamic gap for selectivity motion-based design of inhibitors of the shikimate kinase enzyme (2016), Chemistry, 22, 17988-18000 .
[Gonzalez-Bello 2016] Gonzalez-Bello, C. Inhibition of shikimate kinase and type II dehydroquinase for antibiotic discovery Structure-based design and simulation studies (2016), Curr. Top. Med. Chem., 16, 960-977 .
[Ahmad 2018] Ahmad, S.; Baseer, S.; Navid, A.; Ahmad, F.; Azam, S. An integrated computational hierarchy for identification of potent inhibitors against shikimate kinase enzyme from Shigella sonnei, a major cause of global dysentery (2018), Gene Rep., 11, 283-293 .
[Pernas 2019] Pernas, M.; Blanco, B.; Lence, E.; Thompson, P.; Hawkins, A.; González-Bello, C. Synthesis of rigidified shikimic acid derivatives by ring-closing metathesis to imprint inhibitor efficacy against shikimate kinase enzyme (2019), Org. Chem. Front., 6, 2514-2528 .